Tretinoin (part 15 of 15)
Homo sapiens, Comparative Toxicogenomics Database, MeSH D014212

- Tretinoin affects positive regulation of glial cell differentiation, in Neural Stem Cells, Cell Line (PMID 23903816)
- Aluminum Hydroxide promotes the reaction [[Tretinoin co-treated with BDNF protein] results in increased positive regulation of glutathione biosynthetic process], in Bone Marrow, Cell Line, Tumor (PMID 37409350)
- dihydrolipoic acid inhibits the reaction [Aluminum Hydroxide promotes the reaction [[Tretinoin co-treated with BDNF protein] results in increased positive regulation of glutathione biosynthetic process]], in Bone Marrow, Cell Line, Tumor (PMID 37409350)
- [Tretinoin co-treated with BDNF protein] results in increased positive regulation of glutathione biosynthetic process, in Bone Marrow, Cell Line, Tumor (PMID 37409350)
- AG 1879 promotes the reaction [[Arsenic Trioxide co-treated with Tretinoin] results in increased positive regulation of granulocyte differentiation], in Myeloid Progenitor Cells, Cell Line, Tumor (PMID 24953245)
- [Arsenic Trioxide co-treated with Tretinoin] results in increased positive regulation of granulocyte differentiation, in Myeloid Progenitor Cells, Cell Line, Tumor (PMID 24953245)
- KAT2B protein promotes the reaction [Tretinoin results in increased positive regulation of granulocyte differentiation], in Myeloid Progenitor Cells, Cell Line, Tumor (PMID 28053092)
- KAT2B protein promotes the reaction [Tretinoin results in increased positive regulation of granulocyte differentiation], in Myeloid Progenitor Cells, Tumor Cells, Cultured (PMID 28053092)
- Tretinoin results in increased positive regulation of granulocyte differentiation, in HL-60 Cells (PMID 2884032, 33609515)
- Tretinoin results in increased positive regulation of granulocyte differentiation, in Myeloid Progenitor Cells, Cell Line, Tumor (PMID 28053092)
- Tretinoin results in increased positive regulation of granulocyte differentiation, in Myeloid Progenitor Cells, Tumor Cells, Cultured (PMID 28053092)
- Tretinoin results in increased positive regulation of granulocyte differentiation, in Myeloid Cells, Cell Line, Tumor (PMID 33609515)
- Tretinoin results in increased positive regulation of JNK cascade, in Hepatocytes, Cells, Cultured (PMID 30709899)
- Tretinoin results in increased positive regulation of JNK cascade, in Hepatocytes, Cell Line, Tumor (PMID 30709899)
- Tretinoin results in increased positive regulation of leukocyte differentiation, in Leukocytes (PMID 23208507)
- Aluminum Hydroxide promotes the reaction [[Tretinoin co-treated with BDNF protein] results in increased positive regulation of lipid catabolic process], in Bone Marrow, Cell Line, Tumor (PMID 37409350)
- [BDNF protein co-treated with Tretinoin co-treated with Aluminum Hydroxide] results in increased positive regulation of lipid catabolic process, in Bone Marrow, Cell Line, Tumor (PMID 37989595)
- [BDNF protein co-treated with Tretinoin] results in increased positive regulation of lipid catabolic process, in Bone Marrow, Cell Line, Tumor (PMID 37989595)
- Coconut Oil inhibits the reaction [[BDNF protein co-treated with Tretinoin co-treated with Aluminum Hydroxide] results in increased positive regulation of lipid catabolic process], in Bone Marrow, Cell Line, Tumor (PMID 37989595)
- dihydrolipoic acid inhibits the reaction [Aluminum Hydroxide promotes the reaction [[Tretinoin co-treated with BDNF protein] results in increased positive regulation of lipid catabolic process]], in Bone Marrow, Cell Line, Tumor (PMID 37409350)
- dihydrolipoic acid inhibits the reaction [[Tretinoin co-treated with BDNF protein] results in increased positive regulation of lipid catabolic process], in Bone Marrow, Cell Line, Tumor (PMID 37409350)
- [Tretinoin co-treated with BDNF protein] results in increased positive regulation of lipid catabolic process, in Bone Marrow, Cell Line, Tumor (PMID 37409350)
- Tretinoin results in increased positive regulation of lung goblet cell differentiation, in Bronchi, Epithelial Cells, Cells, Cultured (PMID 10953040)
- [Chir 99021 co-treated with BMP4 protein co-treated with FGF10 protein co-treated with FGF7 protein co-treated with Tretinoin] results in increased positive regulation of macrophage differentiation, in Pharynx, Endoderm, Pluripotent Stem Cells (PMID 35267148)
- Tretinoin results in increased positive regulation of membrane repolarization during atrial cardiac muscle cell action potential, in Induced Pluripotent Stem Cells, Myocytes, Cardiac (PMID 30416051)
- [[Tretinoin results in increased positive regulation of response to drug] which results in increased susceptibility to Carbachol] which results in increased positive regulation of membrane repolarization during atrial cardiac muscle cell action potential, in Induced Pluripotent Stem Cells, Myocytes, Cardiac (PMID 30416051)
- CYP26A1 protein inhibits the reaction [Tretinoin promotes the reaction [TNFSF10 protein results in decreased positive regulation of mitotic nuclear division]], in HeLa Cells (PMID 15703382)
- CYP26A1 protein inhibits the reaction [Tretinoin results in decreased positive regulation of mitotic nuclear division], in HeLa Cells (PMID 15703382)
- Tretinoin promotes the reaction [TNFSF10 protein results in decreased positive regulation of mitotic nuclear division], in HeLa Cells (PMID 15703382)
- Tretinoin results in decreased positive regulation of mitotic nuclear division, in HeLa Cells (PMID 15703382)
- Tretinoin results in increased positive regulation of monocyte differentiation, in Myeloid Progenitor Cells, Cell Line, Tumor (PMID 32417439)
- Fenofibrate promotes the reaction [Tretinoin results in increased positive regulation of myeloid leukocyte differentiation], in Myeloid Progenitor Cells, Tumor Cells, Cultured (PMID 32929351)
- LAT2 protein inhibits the reaction [Tretinoin results in increased positive regulation of myeloid leukocyte differentiation], in Myeloid Progenitor Cells, Cell Line, Tumor (PMID 32587277)
- Pioglitazone promotes the reaction [Tretinoin results in increased positive regulation of myeloid leukocyte differentiation], in Myeloid Progenitor Cells, Tumor Cells, Cultured (PMID 32929351)
- RARA gene mutant form inhibits the reaction [Tretinoin results in increased positive regulation of myeloid leukocyte differentiation], in Myeloid Progenitor Cells, Cell Line, Tumor (PMID 25003661)
- Tretinoin results in increased positive regulation of myeloid leukocyte differentiation, in Myeloid Progenitor Cells, Cell Line, Tumor (PMID 25003661, 28130038, 32587277)
- Tretinoin results in increased positive regulation of myeloid leukocyte differentiation, in Myeloid Progenitor Cells, Tumor Cells, Cultured (PMID 32929351)
- [Tretinoin results in increased positive regulation of neutrophil differentiation] inhibits the reaction [Hemin results in increased positive regulation of necrotic cell death], in HL-60 Cells (PMID 31356851)
- Tretinoin affects positive regulation of neuron differentiation, in Neural Stem Cells, Cell Line (PMID 23903816)
- Tretinoin results in increased positive regulation of neuron differentiation, in Neural Stem Cells, Cell Line, Tumor (PMID 26364587, 29526746)
- mipafox inhibits the reaction [Tretinoin results in increased positive regulation of neuron projection development], in Neural Stem Cells, Cell Line, Tumor (PMID 27939611)
- Tretinoin results in increased positive regulation of neuron projection development, in Neural Stem Cells, Cell Line, Tumor (PMID 27939611)
- Trichlorfon inhibits the reaction [Tretinoin results in increased positive regulation of neuron projection development], in Neural Stem Cells, Cell Line, Tumor (PMID 27939611)
- Tretinoin results in increased positive regulation of neutrophil differentiation, in HL-60 Cells (PMID 31356851)
- [Tretinoin results in increased positive regulation of neutrophil differentiation] inhibits the reaction [N-methyl-4-aminoantipyrine results in increased susceptibility to Hemin], in HL-60 Cells (PMID 31356851)
- [Tretinoin results in increased positive regulation of neutrophil differentiation] inhibits the reaction [zinc protoporphyrin results in increased susceptibility to Hemin], in HL-60 Cells (PMID 31356851)
- [Tretinoin results in increased positive regulation of neutrophil differentiation] results in decreased susceptibility to [Hemin co-treated with N-methyl-4-aminoantipyrine], in HL-60 Cells (PMID 31356851)
- [Tretinoin results in increased positive regulation of neutrophil differentiation] which affects the susceptibility to diphenyleneiodonium, in HL-60 Cells (PMID 31356851)
- [[Tretinoin results in increased positive regulation of neutrophil differentiation] which affects the susceptibility to diphenyleneiodonium] which results in increased susceptibility to Hemin, in HL-60 Cells (PMID 31356851)
- [Tretinoin results in increased positive regulation of neutrophil differentiation] which results in decreased expression of BLVRA mRNA, in HL-60 Cells (PMID 31356851)
- [Tretinoin results in increased positive regulation of neutrophil differentiation] which results in decreased expression of BLVRA protein, in HL-60 Cells (PMID 31356851)
- [Tretinoin results in increased positive regulation of neutrophil differentiation] which results in decreased susceptibility to Hemin, in HL-60 Cells (PMID 31356851)
- [Tretinoin results in increased positive regulation of neutrophil differentiation] which results in decreased susceptibility to montelukast, in HL-60 Cells (PMID 31356851)
- [Tretinoin results in increased positive regulation of neutrophil differentiation] which results in decreased susceptibility to zinc protoporphyrin, in HL-60 Cells (PMID 31356851)
- [Tretinoin results in increased positive regulation of neutrophil differentiation] which results in increased abundance of Glutathione, in HL-60 Cells (PMID 31356851)
- [Tretinoin results in increased positive regulation of neutrophil differentiation] which results in increased expression of CAT mRNA, in HL-60 Cells (PMID 31356851)
- [Tretinoin results in increased positive regulation of neutrophil differentiation] which results in increased expression of CAT protein, in HL-60 Cells (PMID 31356851)
- [Tretinoin results in increased positive regulation of neutrophil differentiation] which results in increased expression of GPX1 mRNA, in HL-60 Cells (PMID 31356851)
- [Tretinoin results in increased positive regulation of neutrophil differentiation] which results in increased expression of GPX1 protein, in HL-60 Cells (PMID 31356851)
- [Tretinoin results in increased positive regulation of neutrophil differentiation] which results in increased expression of GPX4 mRNA, in HL-60 Cells (PMID 31356851)
- [Tretinoin results in increased positive regulation of neutrophil differentiation] which results in increased expression of GPX4 protein, in HL-60 Cells (PMID 31356851)
- [Tretinoin results in increased positive regulation of neutrophil differentiation] which results in increased expression of HMOX1 mRNA, in HL-60 Cells (PMID 31356851)
- [Tretinoin results in increased positive regulation of neutrophil differentiation] which results in increased expression of HMOX1 protein, in HL-60 Cells (PMID 31356851)
- [Tretinoin results in increased positive regulation of neutrophil differentiation] which results in increased expression of POR mRNA, in HL-60 Cells (PMID 31356851)
- [Tretinoin results in increased positive regulation of neutrophil differentiation] which results in increased expression of POR protein, in HL-60 Cells (PMID 31356851)
- [Tretinoin results in increased positive regulation of neutrophil differentiation] which results in increased expression of SOD1 protein, in HL-60 Cells (PMID 31356851)
- [Tretinoin results in increased positive regulation of neutrophil differentiation] which results in increased expression of SOD2 protein, in HL-60 Cells (PMID 31356851)
- Tretinoin results in increased positive regulation of p38MAPK cascade, in Hepatocytes, Cell Line, Tumor (PMID 30709899)
- Tretinoin results in increased positive regulation of p38MAPK cascade, in Hepatocytes, Cells, Cultured (PMID 30709899)
- Tretinoin results in increased positive regulation of phenotypic switching, in Myeloid Progenitor Cells, Tumor Cells, Cultured (PMID 32929351)
- Tretinoin results in increased positive regulation of phosphatidylinositol 3-kinase signaling, in Cell Line, Tumor (PMID 22391160)
- Tretinoin results in increased positive regulation of proteasomal protein catabolic process, in Leukocytes (PMID 23208507)
- Tretinoin results in decreased positive regulation of protein import into nucleus, in Pluripotent Stem Cells, Cells, Cultured (PMID 24154490)
- Tretinoin results in increased positive regulation of protein kinase B signaling, in Cell Line, Tumor (PMID 22391160)
- Aluminum Hydroxide promotes the reaction [[Tretinoin co-treated with BDNF protein] results in increased positive regulation of protein oxidation], in Bone Marrow, Cell Line, Tumor (PMID 37409350)
- [BDNF protein co-treated with Tretinoin co-treated with Aluminum Hydroxide] results in increased positive regulation of protein oxidation, in Bone Marrow, Cell Line, Tumor (PMID 37989595)
- [BDNF protein co-treated with Tretinoin] results in increased positive regulation of protein oxidation, in Bone Marrow, Cell Line, Tumor (PMID 37989595)
- Coconut Oil inhibits the reaction [[BDNF protein co-treated with Tretinoin co-treated with Aluminum Hydroxide] results in increased positive regulation of protein oxidation], in Bone Marrow, Cell Line, Tumor (PMID 37989595)
- dihydrolipoic acid inhibits the reaction [Aluminum Hydroxide promotes the reaction [[Tretinoin co-treated with BDNF protein] results in increased positive regulation of protein oxidation]], in Bone Marrow, Cell Line, Tumor (PMID 37409350)
- dihydrolipoic acid inhibits the reaction [[Tretinoin co-treated with BDNF protein] results in increased positive regulation of protein oxidation], in Bone Marrow, Cell Line, Tumor (PMID 37409350)
- [Tretinoin co-treated with BDNF protein] results in increased positive regulation of protein oxidation, in Bone Marrow, Cell Line, Tumor (PMID 37409350)
- Acetylcysteine inhibits the reaction [Tretinoin results in increased positive regulation of reactive oxygen species biosynthetic process], in Hepatocytes, Cell Line, Tumor (PMID 30709899)
- Aluminum Hydroxide promotes the reaction [[BDNF protein co-treated with Tretinoin] results in increased positive regulation of reactive oxygen species biosynthetic process], in Bone Marrow, Cell Line, Tumor (PMID 37989595)
- Aluminum Hydroxide promotes the reaction [[Tretinoin co-treated with BDNF protein] results in increased positive regulation of reactive oxygen species biosynthetic process], in Bone Marrow, Cell Line, Tumor (PMID 37409350)
- [BDNF protein co-treated with Tretinoin] results in increased positive regulation of reactive oxygen species biosynthetic process, in Bone Marrow, Cell Line, Tumor (PMID 37989595)
- Coconut Oil inhibits the reaction [Aluminum Hydroxide promotes the reaction [[BDNF protein co-treated with Tretinoin] results in increased positive regulation of reactive oxygen species biosynthetic process]], in Bone Marrow, Cell Line, Tumor (PMID 37989595)
- Coconut Oil inhibits the reaction [[BDNF protein co-treated with Tretinoin] results in increased positive regulation of reactive oxygen species biosynthetic process], in Bone Marrow, Cell Line, Tumor (PMID 37989595)
- dihydrolipoic acid inhibits the reaction [Aluminum Hydroxide promotes the reaction [[Tretinoin co-treated with BDNF protein] results in increased positive regulation of reactive oxygen species biosynthetic process]], in Bone Marrow, Cell Line, Tumor (PMID 37409350)
- dihydrolipoic acid inhibits the reaction [[Tretinoin co-treated with BDNF protein] results in increased positive regulation of reactive oxygen species biosynthetic process], in Bone Marrow, Cell Line, Tumor (PMID 37409350)
- [Tretinoin co-treated with BDNF protein] results in increased positive regulation of reactive oxygen species biosynthetic process, in Bone Marrow, Cell Line, Tumor (PMID 37409350)
- Tretinoin results in increased positive regulation of reactive oxygen species biosynthetic process, in Hepatocytes, Cell Line, Tumor (PMID 30709899)
- CYP26A1 protein inhibits the reaction [Tretinoin results in increased positive regulation of release of cytochrome c from mitochondria], in HeLa Cells (PMID 15703382)
- Tretinoin results in increased positive regulation of release of cytochrome c from mitochondria, in HeLa Cells (PMID 15703382)
- Tretinoin results in increased positive regulation of response to drug, in Induced Pluripotent Stem Cells, Myocytes, Cardiac (PMID 30416051)
- [Tretinoin results in increased positive regulation of response to drug] which results in increased susceptibility to 4-Aminopyridine, in Induced Pluripotent Stem Cells, Myocytes, Cardiac (PMID 30416051)
- [Tretinoin results in increased positive regulation of response to drug] which results in increased susceptibility to Carbachol, in Induced Pluripotent Stem Cells, Myocytes, Cardiac (PMID 30416051)
- Tretinoin results in increased positive regulation of retinoic acid receptor signaling pathway, in Hepatocytes, Cell Line, Tumor (PMID 19142034)
- Tretinoin results in increased positive regulation of retinoic acid receptor signaling pathway, in Bone and Bones, Cell Line, Tumor (PMID 35483669)
- Tretinoin results in increased protein lipidation involved in autophagosome assembly, in Myeloid Progenitor Cells, Cell Line, Tumor (PMID 28130038)
- alpha-pyrrolidinononanophenone analog promotes the reaction [[Tretinoin results in increased protein modification process] which results in increased abundance of 4-hydroxy-2-nonenal], in Neurons, Cell Line, Tumor (PMID 38040126)
- Tretinoin results in increased protein modification process, in Neurons, Cell Line, Tumor (PMID 38040126)
- [Tretinoin results in increased protein modification process] which results in increased abundance of 4-hydroxy-2-nonenal, in Neurons, Cell Line, Tumor (PMID 38040126)
- Tretinoin inhibits the reaction [Mercuric Chloride results in increased reactive oxygen species biosynthetic process], in Keratinocytes, Mitochondria (PMID 22240155)
- Acetylcysteine inhibits the reaction [[[Tretinoin co-treated with Arsenic Trioxide] results in increased reactive oxygen species metabolic process] which results in increased abundance of Reactive Oxygen Species], in Blood, Cell Line, Tumor (PMID 37446117)
- alpha-pyrrolidinononanophenone analog inhibits the reaction [[Tretinoin affects reactive oxygen species metabolic process] which results in decreased abundance of Reactive Oxygen Species], in Neurons, Cell Line, Tumor (PMID 38040126)
- [[aluminum chlorhydrate results in increased abundance of Aluminum] co-treated with [Estradiol co-treated with Tretinoin]] affects reactive oxygen species metabolic process, in Neurons, Cell Line, Tumor (PMID 31945389)
- [[[aluminum chlorhydrate results in increased abundance of Aluminum] co-treated with [Estradiol co-treated with Tretinoin]] affects reactive oxygen species metabolic process] which results in increased abundance of Reactive Oxygen Species, in Neurons, Cell Line, Tumor (PMID 31945389)
- [[aluminum chlorhydrate results in increased abundance of Aluminum] which co-treated with Tretinoin] affects reactive oxygen species metabolic process, in Neurons, Cell Line, Tumor (PMID 31945389)
- [[[aluminum chlorhydrate results in increased abundance of Aluminum] which co-treated with Tretinoin] affects reactive oxygen species metabolic process] which results in increased abundance of Reactive Oxygen Species, in Neurons, Cell Line, Tumor (PMID 31945389)
- TGM2 protein affects the reaction [[Tretinoin affects reactive oxygen species metabolic process] which results in decreased abundance of Reactive Oxygen Species], in Blood, Cell Line, Tumor (PMID 37446117)
- TGM2 protein affects the reaction [Tretinoin inhibits the reaction [[Arsenic Trioxide affects reactive oxygen species metabolic process] which results in increased abundance of Reactive Oxygen Species]], in Blood, Cell Line, Tumor (PMID 37446117)
- Tretinoin affects reactive oxygen species metabolic process, in Bone Marrow Cells, Cell Line, Tumor (PMID 33167477)
- Tretinoin affects reactive oxygen species metabolic process, in Neurons, Cell Line, Tumor (PMID 38040126)
- Tretinoin affects reactive oxygen species metabolic process, in Blood, Cell Line, Tumor (PMID 37446117)
- [Tretinoin affects reactive oxygen species metabolic process] which results in decreased abundance of Reactive Oxygen Species, in Neurons, Cell Line, Tumor (PMID 38040126)
- [Tretinoin affects reactive oxygen species metabolic process] which results in decreased abundance of Reactive Oxygen Species, in Blood, Cell Line, Tumor (PMID 37446117)
- [Tretinoin affects reactive oxygen species metabolic process] which results in increased abundance of Reactive Oxygen Species, in Bone Marrow Cells, Cell Line, Tumor (PMID 33167477)
- [Tretinoin co-treated with Arsenic Trioxide] results in increased reactive oxygen species metabolic process, in Blood, Cell Line, Tumor (PMID 37446117)
- [[Tretinoin co-treated with Arsenic Trioxide] results in increased reactive oxygen species metabolic process] which results in increased abundance of Reactive Oxygen Species, in Blood, Cell Line, Tumor (PMID 37446117)
- Tretinoin inhibits the reaction [[Arsenic Trioxide affects reactive oxygen species metabolic process] which results in increased abundance of Reactive Oxygen Species], in Blood, Cell Line, Tumor (PMID 37446117)
- Tretinoin affects regulation of DNA-templated transcription, in Bone and Bones, Cell Line, Tumor (PMID 35483669)
- [Tretinoin co-treated with Dimethyl Sulfoxide] affects regulation of G1/S transition of mitotic cell cycle, in HL-60 Cells (PMID 26330309)
- [alpha-Tocopherol co-treated with Tretinoin] results in decreased regulation of mitochondrial membrane potential, in Myeloid Cells, Tumor Cells, Cultured (PMID 17874176)
- [[aluminum chlorhydrate results in increased abundance of Aluminum] co-treated with [Estradiol co-treated with Tretinoin]] affects regulation of mitochondrial membrane potential, in Neurons, Cell Line, Tumor (PMID 31945389)
- [[aluminum chlorhydrate results in increased abundance of Aluminum] which co-treated with Tretinoin] affects regulation of mitochondrial membrane potential, in Neurons, Cell Line, Tumor (PMID 31945389)
- Tretinoin promotes the reaction [Imatinib Mesylate results in decreased regulation of mitochondrial membrane potential], in Eosinophils, Cell Line, Tumor (PMID 17915318)
- Tretinoin results in decreased regulation of mitochondrial membrane potential, in Mammary Glands, Human, Cell Line, Tumor (PMID 12213221)
- Tretinoin results in decreased regulation of mitochondrial membrane potential, in Eosinophils, Cell Line, Tumor (PMID 17915318)
- [Tretinoin co-treated with Dimethyl Sulfoxide] affects regulation of mitotic cell cycle, in HL-60 Cells (PMID 26330309)
- Acetylcysteine inhibits the reaction [Tretinoin results in increased response to oxidative stress], in Lymphoid Tissue, Cell Line, Tumor (PMID 20507312)
- Tretinoin results in increased response to oxidative stress, in Mammary Glands, Human, Cell Line, Tumor (PMID 12213221)
- Tretinoin results in increased response to oxidative stress, in Hepatocytes, Cell Line, Tumor (PMID 19960509)
- Tretinoin results in increased response to oxidative stress, in Lymphoid Tissue, Cell Line, Tumor (PMID 20507312)
- Tretinoin results in increased stem cell differentiation, in Embryonic Stem Cells, Cell Line (PMID 22906706)
- Arsenic Trioxide promotes the reaction [Tretinoin affects telomere maintenance], in Bone Marrow, Myeloid Cells, Cell Line, Tumor (PMID 16107885)
- Tretinoin affects telomere maintenance, in Bone Marrow, Myeloid Cells, Cell Line, Tumor (PMID 16107885)
- Fenofibrate inhibits the reaction [[Tretinoin co-treated with Arsenic Trioxide] results in decreased triglyceride homeostasis], in Serum (PMID 32929351)
- Fenofibrate inhibits the reaction [[[Tretinoin co-treated with Arsenic Trioxide] results in decreased triglyceride homeostasis] which results in increased abundance of Triglycerides], in Serum (PMID 32929351)
- [Tretinoin co-treated with Arsenic Trioxide co-treated with Fenofibrate] results in increased triglyceride homeostasis, in Serum (PMID 32929351)
- [[Tretinoin co-treated with Arsenic Trioxide co-treated with Fenofibrate] results in increased triglyceride homeostasis] which results in decreased abundance of Triglycerides, in Serum (PMID 32929351)
- [Tretinoin co-treated with Arsenic Trioxide] results in decreased triglyceride homeostasis, in Serum (PMID 32929351)
- [[Tretinoin co-treated with Arsenic Trioxide] results in decreased triglyceride homeostasis] which results in increased abundance of Triglycerides, in Serum (PMID 32929351)
- [Chir 99021 co-treated with BMP4 protein co-treated with FGF10 protein co-treated with FGF7 protein co-treated with Tretinoin] results in increased type II pneumocyte differentiation, in Pharynx, Endoderm, Pluripotent Stem Cells (PMID 35267148)
- [Chir 99021 co-treated with BMP4 protein co-treated with FGF10 protein co-treated with FGF7 protein co-treated with Tretinoin] results in increased type I pneumocyte differentiation, in Pharynx, Endoderm, Pluripotent Stem Cells (PMID 35267148)
- [4-(5,6,7,8-tetrahydro-5,5,8,8-tetramethyl-2-anthracenyl)benzoic acid results in increased xenobiotic metabolic process] which results in increased metabolism of Tretinoin, in Lung, Cell Line, Tumor (PMID 10953040)
- [furafylline results in decreased xenobiotic metabolic process] which results in decreased hydroxylation of Tretinoin, in Microsomes, Liver (PMID 10874126)
- Ketoconazole inhibits the reaction [Tretinoin results in increased xenobiotic metabolic process], in Hep G2 Cells (PMID 10874126)
- Ketoconazole inhibits the reaction [[Tretinoin results in increased xenobiotic metabolic process] which results in increased metabolism of Tretinoin], in Hep G2 Cells (PMID 10874126)
- [Ketoconazole results in decreased xenobiotic metabolic process] which results in decreased hydroxylation of Tretinoin, in Microsomes, Liver (PMID 10874126)
- [Paclitaxel results in decreased xenobiotic metabolic process] which results in decreased hydroxylation of Tretinoin, in Microsomes, Liver (PMID 10874126)
- [Sulfaphenazole results in decreased xenobiotic metabolic process] which results in decreased hydroxylation of Tretinoin, in Microsomes, Liver (PMID 10874126)
- Tretinoin results in increased xenobiotic metabolic process, in Hep G2 Cells (PMID 10874126)
- [Tretinoin results in increased xenobiotic metabolic process] which results in increased metabolism of Tretinoin, in Hep G2 Cells (PMID 10874126)
- [Troleandomycin results in decreased xenobiotic metabolic process] which results in decreased hydroxylation of Tretinoin, in Microsomes, Liver (PMID 10874126)
